Automatic matches of the figure's words to Homo sapiens gene names (unchecked): TOLLIP, IRAK1, TRAF6

Caption: TOLLIP-mediated regulation of IL-1R signaling. In resting cells, TOLLIP forms a complex with IRAK-1, and upon stimulation with IL-1β, this complex translocates and binds to the TIR cytoplasmic domain of IL-1R. Co-recruited adaptor proteins induce the phosphorylation of IRAK-1, dissociation from the complex, and binding to TRAF6, which activates the NF-κB signaling, as described in Figure 1. TOLLIP decreases IL-1R-induced inflammation by promoting the endosomal degradation of ubiquitinated IL-1R. Overexpression of TOLLIP inhibits the NF-κB pathway and the expression of pro-inflammatory cytokines by inhibiting the phosphorylation of IRAK-1. IL-1β, interleukin 1β; TOLLIP, Toll-interacting protein; IRAK-1, interleukin-1 receptor-associated kinase 1; TRAF6, TNF receptor-associated factor 6; NEMO, nuclear factor-κB essential modulator; IKKα/β, inhibitory kappa B kinase α/β; NF-κB, nuclear factor-κB. Created with BioRender.com
Paper: Adaptor molecules mediate negative regulation of macrophage inflammatory pathways: a closer look. Mirza S. Baig, et al. Front Immunol. 2024;15(NA). PMC10933033, F2
Pathway figure: TOLLIP-mediated regulation of IL-1R signaling
